EC 1.4.1.1: alanine dehydrogenase (BRENDA) (part 6 of 9)
Reaction: L-alanine + H2O + NAD+ = pyruvate + NH3 + NADH + H+

kcat/KM:
- 0.00035 mM-1 s-1 for L-alanine (mutant F94S/Y117L, pH 10.2, temperature not specified in the publication); Mycobacterium tuberculosis [Fernandes 2015]
- 0.0004 mM-1 s-1 for L-norvaline (wild-type, pH 10.2, temperature not specified in the publication); Mycobacterium tuberculosis [Fernandes 2015]
- 0.00088 mM-1 s-1 for L-leucine (mutant F94S, pH 10.2, temperature not specified in the publication); Mycobacterium tuberculosis [Fernandes 2015]
- 0.0015 mM-1 s-1 for L-2-amino-4-pentenoate (wild-type, pH 10.2, temperature not specified in the publication); Mycobacterium tuberculosis [Fernandes 2015]
- 0.0016 mM-1 s-1 for L-methionine (mutant F94S, pH 10.2, temperature not specified in the publication); Mycobacterium tuberculosis [Fernandes 2015]
- 0.0017 mM-1 s-1 for L-norvaline (mutant F94S, pH 10.2, temperature not specified in the publication); Mycobacterium tuberculosis [Fernandes 2015]
- 0.0017 mM-1 s-1 for L-norvaline (pH 9.0, 30°C, reductive amination reaction); Streptomyces coelicolor [Van Wieren 2019]
- 0.0022 mM-1 s-1 for L-alanine (mutant F94S, pH 10.2, temperature not specified in the publication); Mycobacterium tuberculosis [Fernandes 2015]
- 0.0026 mM-1 s-1 for L-methionine (mutant F94S/Y117L, pH 10.2, temperature not specified in the publication); Mycobacterium tuberculosis [Fernandes 2015]
- 0.0027 mM-1 s-1 for L-leucine (mutant F94S/Y117L, pH 10.2, temperature not specified in the publication); Mycobacterium tuberculosis [Fernandes 2015]
- 0.003 mM-1 s-1 for L-valine (pH 9.0, 30°C, reductive amination reaction); Streptomyces coelicolor [Van Wieren 2019]
- 0.004 mM-1 s-1 for L-2-amino-4-pentenoate (mutant F94S, pH 10.2, temperature not specified in the publication); Mycobacterium tuberculosis [Fernandes 2015]
- 0.0046 mM-1 s-1 for L-valine (wild-type, pH 10.2, temperature not specified in the publication); Mycobacterium tuberculosis [Fernandes 2015]
- 0.005 mM-1 s-1 for L-2-amino-4-pentenoate (mutant F94S/Y117L, pH 10.2, temperature not specified in the publication); Mycobacterium tuberculosis [Fernandes 2015]
- 0.006 mM-1 s-1 for L-norleucine (mutant F94S, pH 10.2, temperature not specified in the publication); Mycobacterium tuberculosis [Fernandes 2015]
- 0.01 mM-1 s-1 for L-serine (wild-type, pH 10.2, temperature not specified in the publication); Mycobacterium tuberculosis [Fernandes 2015]
- 0.013 mM-1 s-1 for L-norleucine (mutant F94S/Y117L, pH 10.2, temperature not specified in the publication); Mycobacterium tuberculosis [Fernandes 2015]
- 0.015 mM-1 s-1 for L-homoserine (wild-type, pH 10.2, temperature not specified in the publication); Mycobacterium tuberculosis [Fernandes 2015]
- 0.019 mM-1 s-1 for L-homophenylalanine (mutant F94S, pH 10.2, temperature not specified in the publication); Mycobacterium tuberculosis [Fernandes 2015]
- 0.032 mM-1 s-1 for 3-hydroxypyruvate (pH 9.0, 30°C, reductive amination reaction); Streptomyces coelicolor [Van Wieren 2019]
- 0.037 mM-1 s-1 for L-homophenylalanine (mutant F94S/Y117L, pH 10.2, temperature not specified in the publication); Mycobacterium tuberculosis [Fernandes 2015]
- 0.04 mM-1 s-1 for L-norvaline (mutant F94S/Y117L, pH 10.2, temperature not specified in the publication); Mycobacterium tuberculosis [Fernandes 2015]
- 0.041 mM-1 s-1 for glyoxylate (pH 9.0, 30°C, reductive amination reaction); Streptomyces coelicolor [Van Wieren 2019]
- 0.044 mM-1 s-1 for L-serine (pH 9.0, 30°C, reductive amination reaction); Streptomyces coelicolor [Van Wieren 2019]
- 0.06 mM-1 s-1 for L-2-aminobutyrate (pH 9.0, 30°C, reductive amination reaction); Streptomyces coelicolor [Van Wieren 2019]
- 0.11 mM-1 s-1 for 3-oxovalerate (pH 9.0, 30°C, reductive amination reaction); Streptomyces coelicolor [Van Wieren 2019]
- 0.61 mM-1 s-1 for 2-oxobutyrate (pH 9.0, 30°C, reductive amination reaction); Streptomyces coelicolor [Van Wieren 2019]
- 0.67 mM-1 s-1 for L-alanine (recombinant His-tagged mutant K73Q, pH 10.5, 40°C); Alkalihalophilus pseudofirmus [He 2018]
- 1 mM-1 s-1 for L-alanine (recombinant His-tagged mutants K73R, K73S, and K73F, pH 10.5, 40°C); Alkalihalophilus pseudofirmus [He 2018]
- 1.33 mM-1 s-1 for L-alanine (recombinant His-tagged mutant K73Y, pH 10.5, 40°C); Alkalihalophilus pseudofirmus [He 2018]
- 1.4 mM-1 s-1 for L-alanine (wild-type, pH 10.2, temperature not specified in the publication); Mycobacterium tuberculosis [Fernandes 2015]
- 1.5 mM-1 s-1 for L-alanine (recombinant His-tagged mutant K73E, pH 10.5, 40°C); Alkalihalophilus pseudofirmus [He 2018]
- 1.9 mM-1 s-1 for pyruvate (pH 9.0, 30°C, reductive amination reaction); Streptomyces coelicolor [Van Wieren 2019]
- 103 mM-1 s-1 for NADPH (mutant D196A, pH 8.3, 30°C); Bacillus subtilis [Lerchner 2016]
- 12.5 mM-1 s-1 for NAD+ (recombinant His-tagged mutant K73E and K73Y, pH 10.5, 40°C); Alkalihalophilus pseudofirmus [He 2018]
- 140 mM-1 s-1 for NADPH (mutant D196A/L197R/N198S/R201A, pH 8.3, 30°C); Bacillus subtilis [Lerchner 2016]
- 17.5 mM-1 s-1 for NAD+ (recombinant His-tagged mutant K73R, pH 10.5, 40°C); Alkalihalophilus pseudofirmus [He 2018]
- 18 mM-1 s-1 for L-alanine (recombinant His-tagged mutant K73A, pH 10.5, 40°C); Alkalihalophilus pseudofirmus [He 2018]
- 2 mM-1 s-1 for L-alanine (pH 9.0, 30°C, reductive amination reaction); Streptomyces coelicolor [Van Wieren 2019]
- 2.5 mM-1 s-1 for L-alanine (recombinant His-tagged wild-type enzyme, pH 10.5, 40°C); Alkalihalophilus pseudofirmus [He 2018]
- 20 mM-1 s-1 for NAD+ (recombinant His-tagged mutant K73F, pH 10.5, 40°C); Alkalihalophilus pseudofirmus [He 2018]
- 20 mM-1 s-1 for NAD+ (recombinant His-tagged wild-type enzyme, pH 10.5, 40°C); Alkalihalophilus pseudofirmus [He 2018]
- 25 mM-1 s-1 for NAD+ (recombinant His-tagged mutant K73Q, pH 10.5, 40°C); Alkalihalophilus pseudofirmus [He 2018]
- 25 mM-1 s-1 for NADPH (wild-type, pH 8.3, 30°C); Bacillus subtilis [Lerchner 2016]
- 26.67 mM-1 s-1 for NAD+ (recombinant His-tagged mutant K73A, pH 10.5, 40°C); Alkalihalophilus pseudofirmus [He 2018]
- 364 mM-1 s-1 for pyruvate (recombinant enzyme, pH 9.0, 55°C); Helicobacter aurati [Hu 2020]
- 50 mM-1 s-1 for NADH (mutant D196A/L197R, pH 8.3, 30°C); Bacillus subtilis [Lerchner 2016]
- 58 mM-1 s-1 for NADPH (mutant D196A/L197R/R201A, pH 8.3, 30°C); Bacillus subtilis [Lerchner 2016]
- 6.52 mM-1 s-1 for L-alanine (pH 10.5, 25°C, recombinant enzyme); Amycolatopsis sulphurea [Aktas 2021]
- 7 mM-1 s-1 for NAD+ (recombinant His-tagged mutant K73S, pH 10.5, 40°C); Alkalihalophilus pseudofirmus [He 2018]
- 8.1 mM-1 s-1 for L-alanine (recombinant enzyme, pH 8.0, 55°C); Helicobacter aurati [Hu 2020]
- 83 mM-1 s-1 for NADH (mutant D196A, pH 8.3, 30°C); Bacillus subtilis [Lerchner 2016]
- 901 mM-1 s-1 for NADPH (mutant D196A/L197R, pH 8.3, 30°C); Bacillus subtilis [Lerchner 2016]
- 998 mM-1 s-1 for NADH (wild-type, pH 8.3, 30°C); Bacillus subtilis [Lerchner 2016]

Specific activity:
- activities in different strains, overview; Mycobacterium tuberculosis [Giffin 2012]
- enzyme assay; Bacillus subtilis [Yoshida 1965]
- 0.0051 µmol/min/mg (strain PCC 7120, pH 8.0, 25°C); Anabaena sp. [Pernil 2010]
- 0.0109 µmol/min/mg (recombinant enzyme, in 750 mM NH4OH/NH4Cl buffer (pH 9.0) with 30 mM sodium pyruvate); Geobacillus stearothermophilus [Wada 2007]
- 0.564 µmol/min/mg; Desulfovibrio desulfuricans [Germano 1968]
- 11.2 µmol/min/mg; Priestia megaterium [Honorat 1990]
- 129 µmol/min/mg; Pseudomonas sp. [Bellion 1987]
- 13.4 µmol/min/mg; Lysinibacillus sphaericus [Ohshima 1990]
- 15 µmol/min/mg (purified recombinant His-tagged wild-type enzyme, pH 10.5, 40°C); Alkalihalophilus pseudofirmus [He 2018]
- 150 µmol/min/mg; Vibrio proteolyticus [Kato 2003]
- 157 µmol/min/mg; Lysinibacillus sphaericus [Ohashima 1979]
- 168 µmol/min/mg; Halobacterium salinarum [Kim 1977]
- 17.1 µmol/min/mg; Propionibacterium freudenreichii [Crow 1987]
- 178 µmol/min/mg; Halobacterium salinarum [Keradjopoulos 1979]
- 183 µmol/min/mg; Phormidium lapideum [Sawa 1994]
- 19 µmol/min/mg; Bacillus licheniformis [McCowen 1974]
- 2 µmol/min/mg (purified recombinant His-tagged mutant K73Q, pH 10.5, 40°C); Alkalihalophilus pseudofirmus [He 2018]
- 203 µmol/min/mg; Archaeoglobus fulgidus [Schröder 2004]
- 203 µmol/min/mg (82°C); Archaeoglobus fulgidus [Vadas 2002]
- 22.8 µmol/min/mg; Streptomyces phaeochromogenes [Itoh 1983]
- 24.8 µmol/min/mg; Shewanella sp. [Irwin 2003]
- 26 µmol/min/mg (purified recombinant enzyme, pH 9.0, 55°C); Helicobacter aurati [Hu 2020]
- 268 µmol/min/mg (purified recombinant enzyme, pH 9.0, 55°C); Helicobacter aurati [Hu 2020]
- 27 µmol/min/mg (purified recombinant His-tagged mutant K73A, pH 10.5, 40°C); Alkalihalophilus pseudofirmus [He 2018]
- 30.4 µmol/min/mg; Bradyrhizobium japonicum [Mueller 1982]
- 38 µmol/min/mg; Anabaena cylindrica [Rowell 1976]
- 40 µmol/min/mg; Shewanella sp. [Galkin 1999]
- 45.2 µmol/min/mg (enzymatic activity of AlaDH expressed in Escherichia coli JM109 at 42.1°C); Bacillus subtilis [Ye 2009b]
- 48.3 µmol/min/mg (enzymatic activity of AlaDH expressed in Escherichia coli JM109 at 30.1°C); Bacillus subtilis [Ye 2009b]
- 5 µmol/min/mg (purified recombinant His-tagged mutant K73E, pH 10.5, 40°C); Alkalihalophilus pseudofirmus [He 2018]
- 6 µmol/min/mg (purified recombinant His-tagged mutants K73S, K73R, K73Y, and K73F, pH 10.5, 40°C); Alkalihalophilus pseudofirmus [He 2018]
- 60 µmol/min/mg (25°C); Archaeoglobus fulgidus [Vadas 2002]
- 75 µmol/min/mg; Geobacillus stearothermophilus [Sakamoto 1990]
- 92 µmol/min/mg; Klebsiella aerogenes [Chowdhury 1998]

Function:
- alanine is transported from vegetative cells into heterocysts in the diazotrophic Anabaena filament; Anabaena sp. [Pernil 2010]
- five highly conserved amino acid residues Arg15, Lys73, Lys75, His96, and Asp269 are potential catalytic residues of L-alanine dehydrogenase from Bacillus pseudofirmus strain OF4. Enzyme structure homology modeling and structure-function analysis, comparison of the partial potential active site of OF4Ald and its mutants based on the structure of Mycobacterium tuberculosis MtAld (PDB ID 2VHY)., overview. Residue Lys73 is involved in substrate binding; Alkalihalophilus pseudofirmus [He 2018]
- evolution (distribution of Alds in mycobacteria, phylogenetic analysis and tree, overview. Alds of slow-growing mycobacteria are mostly distinct from those of fast-growing mycobacteria); Mycobacterium sp. HE5 [Jeong 2019]
- evolution (distribution of Alds in mycobacteria, phylogenetic analysis and tree, overview. Alds of slow-growing mycobacteria are mostly distinct from those of fast-growing mycobacteria. Structure of Ald and phylogenetic relevance of mycobacterial Alds); Mycobacterium tuberculosis, Mycobacterium marinum, Mycolicibacterium smegmatis [Jeong 2019]
- evolution (sequence comparisons and phylogenetic analysis); Helicobacter aurati [Hu 2020]
- evolution (sequence comparisons and phylogenetic analysis indicate that enzyme HAADH1 is a distinct type of alanine dehydrogenase); Helicobacter aurati [Hu 2020]
- malfunction (an ald knockout strain grows without alanine or glycine and is able to utilize glycine but not alanine as a nitrogen source); Mycobacterium tuberculosis [Giffin 2012]
- malfunction (an ald mutant of Mycolicibacterium smegmatis is much more sensitive to the bcc1 complex inhibitor Q203 than the isogenic wild-type strain. Another ald mutant of Mycolicibacterium smegmatis reportedly displays decreased survival under oxygen depletion conditions compared with the wild-type strain. When Mycolicibacterium smegmatis strains are treated with KCN under aerobic conditions, expression of the ald gene in a bd quinol oxidase mutant strain of Mycolicibacterium smegmatis expressing only the aa3 cytochrome c oxidase as a terminal oxidase is more induced than that in the corresponding wild-type strain expressing both terminal oxidases. Reduced functionality of the ETC, rather than direct regulation of ald by an O2-sensing regulatory system, is most relevant to hypoxic induction of ald expression); Mycolicibacterium smegmatis [Jeong 2019]
- malfunction (growth of Streptomyces coelicolor A3(2) is impacted by the deletion of the alanine dehydrogenase (ALD), an essential enzyme that plays a central role in the carbon and nitrogen metabolism. A long lagphase growth followed by a slow exponential growth of Streptomyces coelicolor due to ALD gene deletion is observed in liquid yeast extract mineral salt culture. The slow lag-phase growth is replaced by the normal wild-type like growth by ALD complementation engineering. Deletion mutant SCDELTAALD spores have a paler appearance compared to the standard brownish gray pigmentation for the wild-type SCWT spores. This reduced pigmentation is complemented, and the standard brownish gray pigmentation reappeares during SC-ALD sporulation); Streptomyces coelicolor [Van Wieren 2019]
- malfunction (mutations at four conserved residue Arg15, Lys75, His-6, and Asp269 (except residue Lys73) result in a complete loss in enzymatic activity, which signifies that these predicted active sites are indispensable for OF4Ald activity); Alkalihalophilus pseudofirmus [He 2018]
- malfunction (the inactivation of ald in Mycobacterium tuberculosis confers a low level of DCS resistance. The mechanism underlying DCS resistance resulting from ald inactivation is suggested as follows: Mycobacterium tuberculosis strains lacking the functional Ald cannot convert L-alanine to pyruvate, resulting in an increase in cellular levels of L-alanine. As DCS is a competitive inhibitor of alanine racemase, inhibition of alanine racemase by DCS might be overcome by increased concentrations of L-alanine that is a substrate of alanine racemase); Mycobacterium tuberculosis [Jeong 2019]
- malfunction (the inhibition of electron flux through the respiratory electron transport chain (ETC) by either the disruption of the gene for the major terminal oxidase (aa3 cytochrome c oxidase) or treatment with KCN results in the induction of ald encoding alanine dehydrogenase in Mycolicibacterium smegmatis. A decrease in functionality of the ETC shifts the redox state of the NADH/NAD+x02pool toward a more reduced state, which in turn leads to an increase in cellular levels of alanine by Ald catalyzing the conversion of pyruvate to alanine with the concomitant oxidation of NADH to NAD+. The induction of ald expression under respiration-inhibitory conditions in Mycolicibacterium smegmatis is mediated by the alanine-responsive AldR transcriptional regulator. The growth defect of the bacteria by respiration inhibition is exacerbated by inactivation of the ald gene); Mycolicibacterium smegmatis [Jeong 2018]
- metabolism (by catalyzing the NAD+-dependent reversible interconversion of alanine and pyruvate, enzyme ALD plays a central role in the carbon and nitrogen metabolism in all microorganisms. This enzymatic process not only provides alanine as an energy source through the tricarboxylic acid cycle for most bacterial species but it is also the key pathway for de novo alanine synthesis for some microorganisms. The oxidative deamination reaction catalyzed by ALD is required for microorganisms to utilize alanine as a nitrogen source); Streptomyces coelicolor [Van Wieren 2019]
- metabolism (expression of the ald gene is strongly upregulated in Mycolicibacterium smegmatis grown in the presence of alanine. Alanine-dependent regulation of ald is mediated by the AldR transcriptional regulator that belongs to the Lrp/AsnC (leucine-responsive regulatory protein/asparagine synthase C) family); Mycolicibacterium smegmatis [Jeong 2018]
- metabolism (regulation mechanism of ald expression by the AldR transcription factor in response to alanine availability, model for the regulation of ald expression by AldR, overview); Mycobacterium tuberculosis, Mycobacterium marinum, Mycobacterium sp. HE5 [Jeong 2019]
- metabolism (regulation mechanism of ald expression by the AldR transcription factor in response to alanine availability, model for the regulation of ald expression by AldR, overview. AldR exerts its regulatory effect on ald expression by binding AldR binding sites (O1, O2, O3, and O4) bearing a consensus sequence of GA/T-N2-NWW/WWN-N2-T/AC (W = A or T; / = or) in both Mycolicibacterium smegmatis. Three-dimensional structure of AldR and phylogenetic analysis of AldRs from mycobacteria); Mycolicibacterium smegmatis [Jeong 2019]
- physiological function (AlaDH catalyzes the reversible conversion of L-alanine and pyruvate, which has an important role in the TCA energy cycle); Amycolatopsis sulphurea [Aktas 2021]
- physiological function (Ald is beneficial to Mycolicibacterium smegmatis in its adaptation and survival under respiration-inhibitory conditions by maintaining NADH/NAD+ homeostasis. Ald is required for optimal mycobacterial growth under severe respiration-inhibitory conditions); Mycolicibacterium smegmatis [Jeong 2018]
- physiological function (L-alanine dehydrogenase is a NADH-dependent enzyme that catalyzes the reversible reductive amination of pyruvate using ammonia as amine source); Bacillus subtilis [da Silva 2017]
- physiological function (abundance and activity profiles of alanine dehydrogenase concomitantly increase with the onset of enhanced alanine utilization during transition into stationary growth phase); Phaeobacter inhibens [Zech 2013]
- physiological function (both mRNA levels and enzymatic activities of isocitrate lyase, and alanine dehydrogenase increases during entry into nonreplicating persistence. Expression of alanine dehydrogenase is also induced in vitro by persistence-inducing stresses such as nitric oxide, and the gene is expressed at high levels in vivo during the initial lung infection in mice. Enzyme activity is maintained during extended hypoxia even after transcription levels decrease. A knockout mutant shows no reduction in anaerobic survival in vitro, but results in a significant lag in the resumption of growth after reoxygenation. During reactivation the mutant has an altered NADH/NAD ratio); Mycobacterium tuberculosis [Giffin 2016]
- physiological function (enzyme Ald is implicated in resistance of Mycobacterium tuberculosis to the second-line drug D-cycloserine (DCS). DCS is known to inhibit two enzymes, alanine racemase and D-alanine-D-alanine ligase); Mycobacterium tuberculosis [Jeong 2019]
- physiological function (enzyme Ald is suggested to primarily play a biosynthetic role by catalyzing the reductive amination of pyruvate to alanine as judged by the very small Keq for the oxidative deamination reaction); Mycobacterium tuberculosis [Jeong 2019]
- physiological function (enzyme Ald may have several functions, including ammonium incorporation and alanine breakdown. Ald plays an essential role in the utilization of alanine but not of glycine. Ald is not essential for the breakdown of glycine); Mycobacterium tuberculosis [Giffin 2012]
- physiological function (enzyme Ald seems to play a crucial role in the growth and survival of the organism under severe respiration-inhibitory conditions such as the inhibitory condition of both the bcc1-aa3 branch and bd quinol oxidase of the respiratory ETC); Mycolicibacterium smegmatis [Jeong 2019]
- physiological function (gene ApalaDH encodes a bifunctional protein catalyzing the reversible reaction of pyruvate to L-alanine via its pyruvate reductive aminase (PvRA) activity, the reaction of L-alanine to pyruvate via its alanine oxidative dehydrogenase activity, and the non-reversible reaction of glyoxylate to glycine via its glyoxylate reductive aminase (GxRA) activity. The assimilatory/dissimilatory roles of enzyme ApAlaDH from the halotolerant cyanobacterium Aphanothece halophytica are not only specific for L-alanine and pyruvate, but also, upon salt stress, include glyoxylate to generate glycine. ApAlaDH is a bifunctional enzyme); Aphanothece halophytica [BRENDA reference 762684]
- physiological function (the enzyme is involved in the alanine catabolism in the heterocysts, that is needed for normal diazotrophic growth); Anabaena sp. [Pernil 2010]
- physiological function (the enzyme plays an important role in the carbon and nitrogen metabolism of microorganisms, it iis a key factor in assimilation of L-Ala as energy source through TCA cycle); Thielaviopsis paradoxa [Al-Onazi 2011]

Expression:
- regulation mechanism of ald expression by the AldR transcription factor in response to alanine availability, model for the regulation of ald expression by AldR, overview; Mycobacterium marinum, Mycolicibacterium smegmatis [Jeong 2019]
- regulation mechanism of ald expression by the AldR transcription factor in response to alanine availability, model for the regulation of ald expression by AldR, overview. AldR exerts its regulatory effect on ald expression by binding AldR binding sites bearing a consensus sequence of GA/T-N2-NWW/WWN-N2-T/AC (W = A or T, /= or) in Mycobacterium tuberculosis. Three-dimensional structure of AldR and phylogenetic analysis of AldRs from mycobacteria; Mycobacterium tuberculosis [Jeong 2019]
- regulatory gene AldR serves as both activator and repressor for the regulation of ald gene expression, depending on the presence or absence of L-alanine. The purified AldR protein exists as a homodimer in the absence of L-alanine, while it adopts the quaternary structure of a homohexamer in the presence of L-alanine. The binding affinity of AldR for the ald control region is significantly increased by L-alanine; Mycolicibacterium smegmatis [Jeong 2013]
- up-regulated (ApalaDH expression is upregulated by NaCl. PvRA and GxRA activities are detected in vivo and increase about 1.2- and 2.7fold upon salt stress, respectively); Aphanothece halophytica [BRENDA reference 762684]
- up-regulated (both mRNA levels and enzymatic activity increase during entry into nonreplicating persistence. Expression is also induced in vitro by persistence-inducing stresses such as nitric oxide, and the gene is expressed at high levels in vivo during the initial lung infection in mice); Mycobacterium tuberculosis [Giffin 2016]
- up-regulated (expression of the ald gene is strongly upregulated in Mycolicibacterium smegmatis grown in the presence of alanine. Alanine-dependent regulation of ald is mediated by the AldR transcriptional regulator that belongs to the Lrp/AsnC (leucine-responsive regulatory protein/asparagine synthase C) family. A decrease in functionality of the ETC shifts the redox state of the NADH/NAD+x02 pool toward a more reduced state, which in turn leads to an increase in cellular levels of alanine by Ald catalyzing the conversion of pyruvate to alanine with the concomitant oxidation of NADH to NAD+. The induction of ald expression under respiration-inhibitory conditions in Mycolicibacterium smegmatis is mediated by the alanine-responsive AldR transcriptional regulator. Respiration inhibition by KCN induces ald expression in the wild-type strain, but not DELTAaldR mutant strain of Mycolicibacterium smegmatis grown under aerobic conditions); Mycolicibacterium smegmatis [Jeong 2018]
- up-regulated (expression of the ald gene is upregulated in Mycobacterium marinum during longterm granulomatous infection in its host); Mycobacterium marinum [Jeong 2019]
- up-regulated (hypoxic induction of ald, which is independent of the DevSR (DosSR) two-component system, a major regulatory system involved in oxygen and NO sensing in mycobacteria); Mycolicibacterium smegmatis [Jeong 2019]
- up-regulated (hypoxic induction of ald, which is independent of the DevSR (DosSR) two-component system, a major regulatory system involved in oxygen and NO sensing in mycobacteria. Expression of the ald gene is upregulated in Mycobacterium tuberculosis under nutrient starvation and energy-limiting conditions. The enzyme is strongly induced by the nitric oxide (NO) donor diethylenetriamine/NO, and in vivo during initial lung infection in mice); Mycobacterium tuberculosis [Jeong 2019]
- up-regulated (transcription of ald is induced when alanine is the sole nitrogen source); Mycobacterium tuberculosis [Giffin 2012]

References:
[Crow 1987] Crow, V.L. Properties of alanine dehydrogenase and aspartase from Propionibacterium freudenreichii subsp. shermanii (1987), Appl. Environ. Microbiol., 53, 1885-1892.
[Sakamoto 1990] Sakamoto, Y.; Nagata, S.; Esaki, N.; Tanaka, H.; Soda, K. Gene cloning, purification and characterization of thermostable alanine dehydrogenase of bacillus stearothermophilus (1990), J. Ferment. Bioeng., 69, 154-158.
[Ohshima 1990] Ohshima, T.; Sakane, M.; Yamazaki, T.; Soda, K. Thermostable alanine dehydrogenase from thermophilic Bacillus sphaericus DSM 462. Purification, characterization and kinetic mechanism (1990), Eur. J. Biochem., 191, 715-720.
[Honorat 1990] Honorat, A.; Monot, F.; Ballerini, D. Synthesis of L-alanine and L-valine by enzyme systems from Bacillus megaterium (1990), Enzyme Microb. Technol., 12, 515-520.
[Bellion 1987] Bellion, E.; Tan, F. An NAD+-dependent alanine dehydrogenase from a methylotrophic bacterium (1987), Biochem. J., 244, 565-570.
[Yoshida 1965] Yoshida, A.; Freese, E. Enzymic properties of Alanine dehydrogenase of Bacillus subtilis (1965), Biochim. Biophys. Acta, 96, 248-262.
[Itoh 1983] Itoh, N.; Morikawa, R.; Itoh, N.; Morikawa, R. Crystallization and properties of L-alanine dehydrogenase from Streptomyces phaeochromogenes (1983), Agric. Biol. Chem., 47, 2511-2519.
[Germano 1968] Germano, G.J.; Anderson, K.E. Purification and properties of L-alanine dehydrogenase from Desulfovibrio desulfuricans (1968), J. Bacteriol., 96, 55-60.
[Sawa 1994] Sawa, Y.; Tani, M.; Murata, K.; Shibata, H.; Ochiai, H. Purification and characterization of alanine dehydrogenase from a cyanobacterium, Phormidium lapideum (1994), J. Biochem., 116, 995-1000.
[Mueller 1982] Mueller, P.; Werner, D. Alanine dehydrogenase from bacteroids and free living cells of Rhizobium japonicum (1982), Z. Naturforsch. C, 37, 927-936.
[Keradjopoulos 1979] Keradjopoulos, D.; Holldorf, A.W. Purification and properties of alanine dehydrogenase from Halobacterium salinarium (1979), Biochim. Biophys. Acta, 570, 1-10.
[Ohashima 1979] Ohashima, T.; Soda, K. Purification and properties of alanine dehydrogenase from Bacillus sphaericus (1979), Eur. J. Biochem., 100, 29-39.
[Kim 1977] Kim, E.K.; Fitt, P.S. Partial purification and properties of Halobacterium cutirubrum L-alanine dehydrogenase (1977), Biochem. J., 161, 313-320.
[Rowell 1976] Rowell, P.; Stewart, W.D.P. Alanine dehydrogenase of the N2-fixing blue-green alga, Anbabaena cylindrica (1976), Arch. Microbiol., 107, 115-124.
[McCowen 1974] McCowen, S.M.; Phibbs, P.V. Regulation of alanine dehydrogenase in Bacillus (licheniformis) (1974), J. Bacteriol., 118, 590-597.
[Vadas 2002] Vadas, A.J.; Schroder, I.; Monbouquette, H.G. Room-temperature synthesis of L-alanine using the alanine dehydrogenase of the hyperthermophilic archaeon archaeoglobusfulgidus (2002), Biotechnol. Prog., 18, 909-911.
[Galkin 1999] Galkin, A.; Kulakova, L.; Ashida, H.; Sawa, Y.; Esaki, N. Cold-adapted alanine dehydrogenases from two antarctic bacterial strains: gene cloning, protein characterization, and comparison with mesophilic and thermophilic counterparts (1999), Appl. Environ. Microbiol., 65, 4014-4020.
[Chowdhury 1998] Chowdhury, E.K.; Saitoh, T.; Nagata, S.; Ashiuchi, M.; Misono, H. Alanine dehydrogenase from Enterobacter aerogenes: purification, characterization, and primary structure (1998), Biosci. Biotechnol. Biochem., 62, 2357-2363.
[Irwin 2003] Irwin, J.A.; Lynch, S.V.; Coughlan, S.; Baker, P.J.; Gudmundsson, H.M.; Alfredsson, G.A.; Rice, D.W.; Engel, P.C. Alanine dehydrogenase from the psychrophilic bacterium strain PA-43: overexpression, molecular characterization, and sequence analysis (2003), Extremophiles, 7, 135-143.
[Schröder 2004] Schröder, I.; Vadas, A.; Johnson, E.; Lim, S.; Monbouquette, H.G. A novel archaeal alanine dehydrogenase homologous to ornithine cyclodeaminase and mu-crystallin (2004), J. Bacteriol., 186, 7680-7689.
[Kato 2003] Kato, S.i.; Ohshima, T.; Galkin, A.; Kulakova, L.; Yoshimura, T.; Esaki, N. Purification and characterization of alanine dehydrogenase from a marine bacterium,Vibrio proteolyticus (2003), J. Mol. Catal. B, 23, 373-378.
[Wada 2007] Wada, M.; Narita, K.; Yokota, A. Alanine production in an H+-ATPase- and lactate dehydrogenase-defective mutant of Escherichia coli expressing alanine dehydrogenase (2007), Appl. Microbiol. Biotechnol., 76, 819-825.
[Ye 2009b] Ye, W.; Huo, G.; Chen, J.; Liu, F.; Yin, J.; Yang, L.; Ma, X. Heterologous expression of the Bacillus subtilis (natto) alanine dehydrogenase in Escherichia coli and Lactococcus lactis (2009), Microbiol. Res., 165, 268-775.
[Pernil 2010] Pernil, R.; Herrero, A.; Flores, E. Catabolic function of compartmentalized alanine dehydrogenase in the heterocyst-forming cyanobacterium Anabaena sp. strain PCC 7120 (2010), J. Bacteriol., 192, 5165-5172.
[Al-Onazi 2011] Al-Onazi, M.; Al-Dahain, S.; El-Ansary, A.; Marraiki, N. Isolation and characterization of Thielaviopsis paradoxa L-alanine dehydrogenase (2011), Asian J. Appl. Sci., 4, 702-711.
[Giffin 2012] Giffin, M.M.; Modesti, L.; Raab, R.W.; Wayne, L.G.; Sohaskey, C.D. ald of Mycobacterium tuberculosis encodes both the alanine dehydrogenase and the putative glycine dehydrogenase (2012), J. Bacteriol., 194, 1045-1054.
[Lerchner 2016] Lerchner, A.; Jarasch, A.; Skerra, A. Engineering of alanine dehydrogenase from Bacillus subtilis for novel cofactor specificity (2016), Biotechnol. Appl. Biochem., 63, 616-624 .
[Jeong 2013] Jeong, J.A.; Baek, E.Y.; Kim, S.W.; Choi, J.S.; Oh, J.I. Regulation of the ald gene encoding alanine dehydrogenase by AldR in Mycobacterium smegmatis (2013), J. Bacteriol., 195, 3610-3620 .
[Giffin 2016] Giffin, M.M.; Shi, L.; Gennaro, M.L.; Sohaskey, C.D. Role of alanine dehydrogenase of Mycobacterium tuberculosis during recovery from hypoxic nonreplicating persistence (2016), PLoS ONE, 11, e0155522 .
[Fernandes 2015] Fernandes, P.; Aldeborgh, H.; Carlucci, L.; Walsh, L.; Wasserman, J.; Zhou, E.; Lefurgy, S.; Mundorff, E. Alteration of substrate specificity of alanine dehydrogenase (2015), Protein Eng. Des. Sel., 28, 29-35 .
[Zech 2013] Zech, H.; Hensler, M.; Kossmehl, S.; Drueppel, K.; Woehlbrand, L.; Trautwein, K.; Colby, T.; Schmidt, J.; Reinhardt, R.; Schmidt-Hohagen, K.; Schomburg, D.; Rabus, R. Dynamics of amino acid utilization in Phaeobacter inhibens DSM 17395 (2013), Proteomics, 13, 2869-2885 .
[BRENDA reference 762684] BRENDA reference 762684 
[He 2018] He, G.; Xu, S.; Wang, S.; Zhang, Q.; Liu, D.; Chen, Y.; Ju, J.; Zhao, B. A conserved residue of L-alanine dehydrogenase from Bacillus pseudofirmus, Lys-73, participates in the catalytic reaction through hydrogen bonding (2018), Enzyme Microb. Technol., 110, 61-68 .
[Hu 2020] Hu, X.; Bai, Y.; Fan, T.P.; Zheng, X.; Cai, Y. A novel type alanine dehydrogenase from Helicobacter aurati molecular characterization and application (2020), Int. J. Biol. Macromol., 161, 636-642 .
[Jeong 2018] Jeong, J.A.; Park, S.W.; Yoon, D.; Kim, S.; Kang, H.Y.; Oh, J.I. Roles of alanine dehydrogenase and induction of its gene in Mycobacterium smegmatis under respiration-inhibitory conditions (2018), J. Bacteriol., 200, e00152-18 .
[Jeong 2019] Jeong, J.A.; Oh, J.I. Alanine dehydrogenases in mycobacteria (2019), J. Microbiol., 57, 81-92 .
[Van Wieren 2019] Van Wieren, A.; Cook, R.; Majumdar, S. Characterization of alanine dehydrogenase and its effect on Streptomyces coelicolorA3(2) development in liquid culture (2019), J. Mol. Microbiol. Biotechnol., 29, 57-65 .
[da Silva 2017] da Silva, E.; Gomez-Vallejo, V.; Llop, J.; Lopez-Gallego, F. Structural, kinetic and operational characterization of an immobilized L-aminoacid dehydrogenase (2017), Process Biochem., 57, 80-86 .
[Aktas 2021] Aktas, F. Heterologous expression and partial characterization of a new alanine dehydrogenase from Amycolatopsis sulphurea (2021), Protein J., 40, 342-347 .